Enzyme: UDP-glucuronic acid dehydrogenase (UDP-4-keto-hexauronic acid decarboxylating)
EC 1.1.1.305
Class: Oxidoreductases > Acting on the CH-OH group of donors > With NAD+ or NADP+ as acceptor
Systematic name: UDP-alpha-D-glucuronate:NAD+ oxidoreductase (decarboxylating)
Also called: UDP-GlcUA decarboxylase; ArnADH; UDP-glucuronate:NAD+ oxidoreductase (decarboxylating)

Reaction:
UDP-alpha-D-glucuronate + NAD+ = UDP-beta-L-threo-pentapyranos-4-ulose + CO2 + NADH + H+

Reactions in KEGG:
UDP-glucuronate + NAD+ <=> UDP-L-Ara4O + CO2 + NADH + H+ (R07658)

Substrates:
UDP-alpha-D-glucuronate; NAD+

Products:
UDP-beta-L-threo-pentapyranos-4-ulose; CO2; NADH; H+

Pathways:
O-Antigen nucleotide sugar biosynthesis (map00541)
Metabolic pathways (map01100)

Comment:
The activity is part of a bifunctional enzyme also performing the reaction of EC 2.1.2.13 (UDP-4-amino-4-deoxy-L-arabinose formyltransferase).

Orthologs:
UDP-4-amino-4-deoxy-L-arabinose formyltransferase / UDP-glucuronic acid dehydrogenase (UDP-4-keto-hexauronic acid decarboxylating) (arnA, pmrI, K10011): E. coli arnA

History:
EC 1.1.1.305 created 2010

References:
Breazeale SD et al. A formyltransferase required for polymyxin resistance in Escherichia coli and the modification of lipid A with 4-Amino-4-deoxy-L-arabinose. Identification and function oF UDP-4-deoxy-4-formamido-L-arabinose. J Biol Chem 280:14154-67 (2005) PMID:15695810
Gatzeva-Topalova PZ et al. Crystal structure of Escherichia coli ArnA (PmrI) decarboxylase domain. A key enzyme for lipid A modification with 4-amino-4-deoxy-L-arabinose and polymyxin resistance. Biochemistry 43:13370-9 (2004) PMID:15491143
Williams GJ et al. Structure and function of both domains of ArnA, a dual function decarboxylase and a formyltransferase, involved in 4-amino-4-deoxy-L-arabinose biosynthesis. J Biol Chem 280:23000-8 (2005) PMID:15809294
Gatzeva-Topalova PZ et al. Structure and mechanism of ArnA: conformational change implies ordered dehydrogenase mechanism in key enzyme for polymyxin resistance. Structure 13:929-42 (2005) PMID:15939024
Yan A et al. An undecaprenyl phosphate-aminoarabinose flippase required for polymyxin resistance in Escherichia coli. J Biol Chem 282:36077-89 (2007) PMID:17928292
